TFEC (Homo sapiens): relations recorded in Comparative Toxicogenomics Database
Gene-to-gene relations here were derived automatically, often by joining two papers through a shared chemical. They need not mean that one gene acts on the other.

TFEC is affected by 1,1,1-Trichloro-2-(o-chlorophenyl)-2-(p-chlorophenyl)ethane [PMID 18204070]; 4,4'-sulfonyldiphenol [PMID 31601247]; CGP 52608 [PMID 28238834]; Copper [PMID 20971185]; Gold [PMID 25523186]; Resveratrol [PMID 23557933]; aflatoxin M1 [PMID 30928695]; aldehyde [PMID 25014914]; all-trans-retinoic acid [PMID 33167477]; amphotericin B [PMID 28534445]; bisphenol A [PMID 31601247]; butanal [PMID 26079696]; cisplatin [PMID 24211769]; ethyl methanesulfonate [PMID 23649840, 24211769]; etoposide [PMID 24211769]; hydroxyurea [PMID 24211769]; methyl methanesulfonate [PMID 23649840, 24211769]; mitomycin C [PMID 24211769]; nickel atom [PMID 23195993, 24768652, 25583101]; pentanal [PMID 26079696]; propanal [PMID 26079696]; rifampicin [PMID 24552687]; silicon dioxide [PMID 23806026].
TFEC is in a complex with RORA.